Sex-biased autophagy as a potential mechanism mediating sex differences in ischemic stroke outcome
Sex-biased autophagy as a potential mechanism mediating sex differences in ischemic stroke outcome. Brian Noh, et al. Neural Regen Res. 2023 Jan;18(1):31-37. PMC9241419, F3

Estrogen induces autophagy through several signaling pathways.Estrogen inhibits NF-κB, GSK3β, and mTOR that are direct autophagy inhibitors as occurs for NF-κB, or by mediating different kinases. Estrogen activates the PI3K/Akt signaling pathway that ultimately phosphorylates and inhibits GSK3β and mTOR. Estrogen also activates AMPK that phosphorylates and inhibits mTOR. Thus, inhibiting NF-κB, GSK3β, and mTOR estrogen promotes autophagy. Red symbolizes negative effect on autophagy, while green symbolizes positive effect on autophagy. Akt: Protein kinase B; AMPK: AMP-activated protein kinase; GSK3β: glycogen synthase kinase-3β; mTOR: mammalian target of rapamycin; NF-κB: nuclear factor kappa-light-chain-enhancer of activated B cells; PI3K: phosphoinositide 3-kinases.

Candidate Homo sapiens genes, from OCR of the figure and alias matching: NFKB1, PIK3CA, PIK3CB, PIK3CD, PIK3CG, PIK3R3, PIK3R4, PIK3R5, PIK3R6, PIK3R1, PIK3R2, AKT1, AKT2, AKT3, GSK3B, PRKAA1, PRKAA2, PRKAB1, PRKAB2, PRKAG1, PRKAG2, PRKAG3, MTOR
